Relations of Homo sapiens WIPF2 in Comparative Toxicogenomics Database, through Pathway Commons
Gene-to-gene relations here were derived automatically, often by joining two papers through a shared chemical. They need not mean that one gene acts on the other.

WIPF2 has its expression controlled by INS [PMID 28628672]; NOG [PMID 27188386]; TP53 [PMID 19946333].
WIPF2 is affected by 3-isobutyl-1-methyl-7H-xanthine [PMID 28628672]; FR900359 [PMID 37730182]; N,N,N',N'-tetrakis(2-pyridylmethyl)ethylenediamine [PMID 12756304]; all-trans-retinoic acid [PMID 33167477]; benzo[a]pyrene [PMID 27901495]; bisphenol A [PMID 28628672]; bisphenol F [PMID 28628672]; cisplatin [PMID 27594783]; cyclosporin A [PMID 25562108]; dexamethasone [PMID 28628672]; dicrotophos [PMID 28302478]; dorsomorphin [PMID 27188386]; doxorubicin [PMID 29803840]; indometacin [PMID 28628672]; ivermectin [PMID 32959892]; methylarsonous acid [PMID 24625837]; trichostatin A [PMID 24935251]; urethane [PMID 28818685]; valproic acid [PMID 23179753, 26272509, 27188386, 28001369]; zinc sulfate [PMID 12756304].